3-phenylpropanoate degradation in Mycobacterium sp. (strain JLS)

Class: Aromatic compound metabolism

Member: 3-(3-hydroxy-phenyl)propionate/3-hydroxycinnamic acid hydroxylase, gene mhpA (Mjls_3790), UniProt A3Q339, EC 1.14.13.127
  3-(3-hydroxyphenyl)propanoate + NADH + O2 + H(+) = 3-(2,3-dihydroxyphenyl)propanoate + NAD(+) + H2O [RHEA:24785]
  (2E)-3-(3-hydroxyphenyl)prop-2-enoate + NADH + O2 + H(+) = (2E)-3-(2,3-dihydroxyphenyl)prop-2-enoate + NAD(+) + H2O [RHEA:27846]
  Cofactors: FAD
  Evidence for the pathway: by sequence model
Member: 2,3-dihydroxyphenylpropionate/2,3-dihydroxicinnamic acid 1,2-dioxygenase, gene mhpB (Mjls_3789), UniProt A3Q338, EC 1.13.11.16
  3-(2,3-dihydroxyphenyl)propanoate + O2 = (2Z,4E)-2-hydroxy-6-oxonona-2,4-dienedioate + H(+) [RHEA:23840]
  (2E)-3-(2,3-dihydroxyphenyl)prop-2-enoate + O2 = (2Z,4E,7E)-2-hydroxy-6-oxonona-2,4,7-trienedioate + H(+) [RHEA:25054]
  Cofactors: Fe(2+)
  Function: Catalyzes the non-heme iron(II)-dependent oxidative cleavage of 2,3-dihydroxyphenylpropionic acid and 2,3-dihydroxicinnamic acid into 2-hydroxy-6-ketononadienedioate and 2-hydroxy-6-ketononatrienedioate, respectively.
  Evidence for the pathway: by sequence model
